# DGA1, diacylglycerol O-acyltransferase (Saccharomyces cerevisiae S288c)

Lipid-related gene in the LIPID MAPS Proteome Database (LMP007424). Gene ID 854419. UniProt Q08650.

Synonyms: -
EC Number: 2.3.1.20
Catalytic Activity: Acyl-CoA + 1,2-diacylglycerol = CoA + triacylglycerol
Catalytic Activity: Acyl-CoA + 1,2-diacylglycerol = CoA + triacylglycerol. {ECO:0000269 PubMed:20554061}.
Catalytic Activity: Acyl-CoA + 2-acylglycerol = CoA + diacylglycerol
Catalytic Activity: Acyl-CoA + 2-acylglycerol = CoA + diacylglycerol. {ECO:0000269 PubMed:20554061}.
Function: Catalyzes the terminal and only committed step in triacylglycerol synthesis by using diacylglycerol and fatty acyl CoA as substrates. Required for storage lipid synthesis. May be involved in lipid particle synthesis from the endoplasmic reticulum and ergosterol biosynthesis. Also has monoacylglycerol acyltransferase (MGAT) activity, catalyzing the acyl-CoA-dependent esterification of monoacylglycerol to diacylglycerol. {ECO:0000269 PubMed:11741946, ECO:0000269 PubMed:11751830, ECO:0000269 PubMed:11751875, ECO:0000269 PubMed:14640980, ECO:0000269 PubMed:15155725, ECO:0000269 PubMed:21321129}.
Pathway: Glycerolipid metabolism; triacylglycerol biosynthesis.
Similarity: Belongs to the diacylglycerol acyltransferase family
Similarity: Belongs to the diacylglycerol acyltransferase family. {ECO:0000305}.
Subcellular Location: Endoplasmic reticulum membrane; Multi-pass membrane protein. Lipid droplet.
BioCyc pathways: monoacylglycerol metabolism; monoacylglycerol metabolism (yeast); triacylglycerol biosynthesis
Reactome pathways: Acyl chain remodeling of DAG and TAG; Fatty acid, triacylglycerol, and ketone body metabolism; Glycerophospholipid biosynthesis; Metabolism; Metabolism of lipids and lipoproteins; Phospholipid metabolism; Triglyceride Biosynthesis
GO function: 2-acylglycerol O-acyltransferase activity (IEA); diacylglycerol O-acyltransferase activity (IDA)
GO process: ceramide metabolic process (IDA); glycerol metabolic process (IEA); lipid storage (IMP); triglyceride biosynthetic process (IDA)
GO component: endoplasmic reticulum (IEA); integral component of membrane (IDA); lipid particle (IDA)
Domains: Diacylglycerol acyltransferase